Organism: Homo sapiens

Receptors in cell-cell communication lists:
1. LTB4R (Leukotriene B4 receptor 1): listed by OmniPath ligrecextra, Pavlicev 2017; PMID 33753496
2. GPR17 (Uracil nucleotide/cysteinyl leukotriene receptor): listed by OmniPath ligrecextra
3. LTB4R2 (Leukotriene B4 receptor 2): listed by OmniPath ligrecextra; PMID 33753496

Ligand: LTA4H
Protein name: Leukotriene A-4 hydrolase